One subsystem of Salb-GEM, a genome-scale metabolic model of Streptomyces albus J1074: 1 reaction and 1 gene.
The model file names no subsystems; reactions are grouped by the subsystem or pathway that their identifiers have in BiGG, VMH, KEGG or MetaCyc, so a group may be only a fragment of its pathway.

1. L-ribulose-5-phosphate 4-epimerase, EC 5.1.3.4
   L-Ribulose 5-phosphate ⇌ D-Xylulose 5-phosphate  (cytoplasm)
   Genes: XNR_3311
   Note: Additional reactions based on new genes from KEGG

Subsystem: Ascorbate and aldarate metabolism